Organism: Homo sapiens

Regulation collected from pathway and interaction resources:
MBP (Myelin basic protein) inhibits [this gene product] [BioGRID, HPRD, SPIKE, Wang; PMID 2467009, 6083474, 16713569]
SOX10 (Transcription factor SOX-10) activates [this gene product] [SPIKE; PMID 11799060]
YY1 (Transcriptional repressor protein YY1) induces transcription of [this gene product] [ExTRI, NTNU.Curated, Pavlidis2021; PMID 11331422, 21973168, 23676464, 24495672]
PPARD (Peroxisome proliferator-activated receptor delta) induces transcription of [this gene product] [ExTRI, NTNU.Curated; PMID 22879602]
Transcription factors without a cited paper, each regulates transcription of [this gene product]: SOX10 [ReMap, TFe, DoRothEA confidence A]
Binding partners, no direction known: BCL2L13 [HINT, HuRI, IntAct; PMID 26871637, 32296183]; CREB3L1 [HINT, HuRI, IntAct; PMID 25910212, 26871637, 32296183]; PTPRN [HINT, HuRI, IntAct; PMID 25910212, 26871637, 32296183]; SMIM3 [HuRI, IntAct; PMID 32296183]

Intercellular roles and location: cell surface, intracellular, plasma membrane, transmembrane

Target: PLP1
Identifier: P60201
Protein name: Myelin proteolipid protein